Relations of Homo sapiens COL6A6 in Comparative Toxicogenomics Database, through Pathway Commons
Pathway Commons computed the links between genes from records about chemicals. Many just mean that two genes share a chemical or a treatment in the cited papers.

COL6A6 has its expression controlled by NOG [PMID 27188386].
COL6A6 is affected by Resveratrol [PMID 23557933]; aflatoxin B1 [PMID 27153756, 30157460]; all-trans-retinoic acid [PMID 23724009]; aristolochic acid A [PMID 33212167]; belinostat [PMID 27188386]; benzo[a]pyrene [PMID 27901495]; dorsomorphin [PMID 27188386]; nickel atom [PMID 25583101]; valproic acid [PMID 23179753, 24383497, 26272509, 27188386, 28001369, 29154799].